Complex: ABRAXAS2-SHMT2 complex
Species: Homo sapiens
Database: CORUM
Synonyms: KIAA0157-SHMT2 complex
Functions: protein deubiquitination; cellular response to interferon-alpha
Cell line: HeLa S3 cells
Purification: coimmunoprecipitation
Reference: PMID 24075985

Subunits (2):
- ABRAXAS2 (abraxas 2, BRISC complex subunit): BRISC complex subunit Abraxas 2
- SHMT2 (serine hydroxymethyltransferase 2): Serine hydroxymethyltransferase, mitochondrial
